angiogenic sprouting enabled by apln Drer
GO-CAM causal activity model. Organism: Danio rerio.
Gene products: apela, apln, aplnra, aplnrb, dll4

Activities:
1. activity of apln [genetic interaction: PMID 32955436]
   is causally upstream of or within sprouting angiogenesis [genetic interaction: PMID 32955436]
2. activity of apela [genetic interaction: PMID 32955436]
   is causally upstream of or within sprouting angiogenesis [genetic interaction: PMID 32955436]
3. activity of aplnra [genetic interaction: PMID 32955436]
   is causally upstream of or within sprouting angiogenesis [genetic interaction: PMID 32955436]
4. activity of aplnrb [genetic interaction: PMID 32955436]
   is causally upstream of or within sprouting angiogenesis [genetic interaction: PMID 32955436]
5. activity of dll4 [mutant phenotype: PMID 32955436]
   is causally upstream of or within sprouting angiogenesis [mutant phenotype: PMID 32955436]